Tspan8 (MGI:MGI:2384918)
GO-CAM causal activity model. Organism: Mus musculus.

Annotated activities:
- Tspan8 has no recorded molecular function [no data found: GO_REF:0000015]
- Tspan8 acts causally upstream of or within regulation of gene expression [direct assay: PMID 27733379]
- Tspan8 acts causally upstream of or within spermatogenesis [direct assay: PMID 27733379]
Other statements:
- Tspan8 (located in cell surface) [direct assay: PMID 27733379]